Possible Homo sapiens genes, matched automatically to the figure's text: LIPA, MT-TA, KLHL27
Possible Mus musculus genes, matched automatically to the figure's text: Lipa, fd, mt-Ta, Ipp

Caption: The Isc pathway is located in the mitochondrion while the Suf pathway is located in the apicoplast. The exclusive division of the two pathways between the two endosymbiont organelles suggests that the FeS-dependent proteins the apicoplast rely solely on the Suf FeS cluster synthesis pathway. When the Suf pathway was disrupted by expressing the dominant negative probe SufC(K140A) the apicoplast was no longer maintained. One or more of the FeS cluster dependent proteins present in the apicoplast could be required for maintenance of the organelle.
Paper: The Suf Iron-Sulfur Cluster Synthesis Pathway Is Required for Apicoplast Maintenance in Malaria Parasites. Jolyn E. Gisselberg, et al. PLoS Pathog. 2013 Sep;9(9):e1003655. PMC3784473, F9
Pathway figure: The Suf Iron-Sulfur Cluster Synthesis Pathway Is Required for Apicoplast Maintenance in Malaria Parasites
